5-Methoxyindoleacetate (cpd03371) in ModelSEED biochemistry

formula C11H10NO3, charge -1, mass 204.0; SMILES COc1ccc2[nH]cc(CC(=O)[O-])c2c1; InChIKey COCNDHOPIHDTHK-UHFFFAOYSA-M

Synonyms: 5-Methoxyindoleacetic acid; 5-methoxyindole acetate; 5-methoxyindole acetic acid

KEGG C05660; MetaCyc CPD-12020; BiGG 5moxact

Formed in:
- S-Adenosyl-L-methionine + 5-Hydroxyindoleacetate <=> S-Adenosyl-homocysteine + H+ + 5-Methoxyindoleacetate (rxn03356, EC 2.1.1.4)
- H2O + Acceptor + 5-methoxyindoleacetaldehyde <=> 5-Methoxyindoleacetate + Donor-H2 (rxn21369)